The identified components of postconditioning signalling in the myocardium
Postconditioning signalling in the heart: mechanisms and translatability. Justin S Bice, et al. Br J Pharmacol. 2015 Apr;172(8):1933-1946. PMC4386973, F2

Schematic representation of the identified components of postconditioning signalling in the myocardium. Autacoid factors such as adenosine and opioids along with other extracellular factors initiate cytoprotective signalling through their sarcolemmal receptors. Three distinct signalling pathways have been reported, including RISK, which involves PI3K/Akt and ERK and distal inhibition of GSK-3β. cGMP/PKG signalling through natriuretic peptides and soluble GC activation is identified as an additional pathway distally targeting mitochondrial potassium channels. SAFE, whose major components are TNF-α and JAK/STAT, has also been demonstrated to play a role in postconditioning. Although described as distinct pathways, their cytoprotective actions are demonstrated to culminate on the mitochondria, specifically inhibition of the MPTP. It remains to be fully investigated as to what extent these pathways interact and co-localize. NPR, natriuretic peptide receptor; PKG, cGMP-dependent PK; RTK, receptor tyrosine kinase; SERCA, sarcoplasmic/endoplasmic reticulum calcium ATPase; SR, sarcoplasmic reticulum.
